Neurl4 (MGI:MGI:1921092)
GO-CAM causal activity model. Organism: Mus musculus.

Annotated activities:
- Neurl4 has DNA binding; occurs in mitochondrion [sequence orthology: PMID 35157000]
- Neurl4 has NAD+-protein-arginine ADP-ribosyltransferase activity [sequence orthology: PMID 35157000]
- Neurl4 acts causally upstream of or within mitochondrial DNA repair [mutant phenotype: PMID 35157000]
- Neurl4 acts causally upstream of or within spermatogenesis [mutant phenotype: PMID 35157000]
- Neurl4 acts causally upstream of or within mitochondrial DNA repair (primary input Lig3) [sequence orthology: PMID 35157000]
- Neurl4 has protein binding; input Herc2 [physical interaction: PMID 26355680]
- Neurl4 has protein binding; input Lrrk2 [physical interaction: PMID 26355680]
Other statements:
- Neurl4 (located in mitochondrial matrix) [sequence orthology: PMID 35157000]